# N6-(UDP-N-acetyl-alpha-D-muramoyl-L-alanyl-gamma-D-glutamyl)-D-lysine
KEGG compound C19720

[Properties]
- Formula: C34H55N7O24P2
- Exact mass: 1007.2774
- Mol weight: 1007.78

[Reactions]
- ATP + UDP-N-acetylmuramoyl-L-alanyl-D-glutamate + D-Lysine <=> ADP + Orthophosphate + N6-(UDP-N-acetyl-alpha-D-muramoyl-L-alanyl-gamma-D-glutamyl)-D-lysine (R09596, EC 6.3.2.37)

[Cross-references]
- PubChem: 135626187
